Reaction: a primary linear alkyl sulfate ester (MNXM1133387) + H2O (WATER) = sulfate (MNXM58) + a primary alcohol (MNXM730353)
Not balanced or not checked.
Compounds:
- a primary linear alkyl sulfate ester (MNXM1133387; chebi:157685), CH2O4S*, charge -1, SMILES [*]COS(=O)(=O)[O-]
- H2O (WATER; mnx:WATER), H2O, charge 0, SMILES [H]O[H]
- sulfate (MNXM58; chebi:16189), O4S, charge -2, SMILES O=S(=O)([O-])[O-]
- a primary alcohol (MNXM730353; chebi:15734), CH3O*, charge 0, SMILES [*]CO

The same reaction in each source database:
- Rhea: a primary linear alkyl sulfate ester + H2O = a primary alcohol + sulfate + H(+)

Names: linear primary-alkylsulfatase
EC numbers: 3.1.6.21 (linear primary-alkylsulfatase)
Source identifiers: Rhea 67908
MetaNetX MNXR201010
